Type: small molecule
Organism: Homo sapiens

Targets:
[this small molecule] up-regulates the quantity of 4-(trimethylammonio)butanoate (small molecule) as its precursor. PMID 11802770

Regulator: 4-trimethylammoniobutanal
Identifier: CHEBI:18020